Reaction: beta-D-galactofuranose (MNXM148101) [side 1] + H(+) (MNXM1) [side 1] + ADP (MNXM40333) [side 1] + phosphate (MNXM9) [side 1] = beta-D-galactofuranose (MNXM148101) [side 2] + ATP (MNXM3) [side 1] + H2O (WATER) [side 1]
Mass and charge balanced. Transport between compartments.
Compounds:
- beta-D-galactofuranose (MNXM148101; chebi:59497), C6H12O6, charge 0, SMILES OC[C@@H](O)[C@@H]1O[C@@H](O)[C@H](O)[C@H]1O
- H(+) (MNXM1; mnx:PROTON), H, charge 1, SMILES [H+]
- ADP (MNXM40333; chebi:456216), C10H12N5O10P2, charge -3, SMILES NC1=NC=NC2=C1N=CN2[C@@H]1O[C@H](COP(=O)([O-])OP(=O)([O-])[O-])[C@@H](O)[C@H]1O
- phosphate (MNXM9; chebi:43474), HO4P, charge -2, SMILES [H]OP(=O)([O-])[O-]
- ATP (MNXM3; chebi:30616), C10H12N5O13P3, charge -4, SMILES NC1=NC=NC2=C1N=CN2[C@@H]1O[C@H](COP(=O)([O-])OP(=O)([O-])OP(=O)([O-])[O-])[C@@H](O)[C@H]1O
- H2O (WATER; mnx:WATER), H2O, charge 0, SMILES [H]O[H]

The same reaction in each source database:
- MetaCyc: beta-D-galactofuranose [outside] + ATP [inside] + H2O [inside] => beta-D-galactofuranose [inside] + ADP [inside] + phosphate [inside] + H+ [inside]
- ModelSEED: H2O [inside] + ATP [inside] + beta-D-galactofuranose [outside] = ADP [inside] + Phosphate [inside] + H+ [inside] + beta-D-galactofuranose [inside]

Names: monosaccharide-transporting ATPase; 3.6.3.17-RXN.ce.metaexp.CPD0-2485_CPD0-2485; ATP phosphohydrolase (monosaccharide-importing); Transport of beta-D-galactofuranose; TRANS-RXN0-492.cp; ABC-type D-galactofuranose transporter
EC numbers: 3.6.3.17 (Transferred entry: 7.5.2.8); 7.5.2.9 (ABC-type D-galactofuranose transporter)
Source identifiers: MetaCyc TRANS-RXN0-492, ModelSEED rxn18446, ModelSEED rxn29224
MetaNetX MNXR124031
